Ceramides
Homo sapiens, Comparative Toxicogenomics Database, MeSH D002518

Ceramides results in increased expression of:
- CASP3, CASP7 (PMID 23495037)

Ceramides results in increased expression of mRNA:
- PTGS2 (PMID 23495037)

Ceramides results in increased expression of protein:
- PTGS2 (PMID 23495037)

Ceramides results in decreased phosphorylation of protein:
- RB1 (PMID 9716505)

Ceramides affects the secretion of protein:
- SERPINE1 (PMID 11107162)

Ceramides results in decreased activity of protein:
- SPHK1 (PMID 16281067)

Ceramides results in increased phosphorylation of protein:
- TP53 (PMID 23495037)

Interactions in context:
- ABCB1 protein inhibits the reaction [Cadmium results in increased abundance of Ceramides] (PMID 21436125)
- ASAH1 gene mutant form results in increased abundance of Ceramides (PMID 10399097)
- [fumonisin B1 results in decreased chemical synthesis of Ceramides] which results in decreased expression of BAX protein (PMID 25195822)
- [UGCG protein results in decreased abundance of Ceramides] which results in decreased expression of BAX protein (PMID 25195822)
- [fumonisin B1 results in decreased chemical synthesis of Ceramides] which results in decreased expression of CASP7 protein modified form (PMID 25195822)
- [UGCG protein results in decreased abundance of Ceramides] which results in decreased expression of CASP7 protein modified form (PMID 25195822)
- [fumonisin B1 results in decreased chemical synthesis of Ceramides] which results in decreased expression of CDKN1A protein (PMID 25195822)
- [UGCG protein results in decreased abundance of Ceramides] which results in decreased expression of CDKN1A protein (PMID 25195822)
- Calcium affects the reaction [CERK protein results in increased phosphorylation of Ceramides] (PMID 16269826)
- CERK protein results in increased phosphorylation of Ceramides (PMID 16269826)
- Magnesium affects the reaction [CERK protein results in increased phosphorylation of Ceramides] (PMID 16269826)
- [N-((1R,2S)-2-hydroxy-1-hydroxymethyl-2-(2-tridecyl-1-cyclopropenyl)ethyl)octanamide results in decreased activity of DEGS1 protein] which results in decreased chemical synthesis of Ceramides (PMID 27635674)
- FASN protein results in increased abundance of Ceramides (PMID 26670611)
- GPX1 protein inhibits the reaction [Doxorubicin results in increased abundance of Ceramides] (PMID 11502879)
- Ceramides analog affects the phosphorylation of and results in increased activity of MAP3K5 protein (PMID 18270325)
- anethole inhibits the reaction [Ceramides results in increased activity of [NFKB1 protein binds to RELA protein]] (PMID 10871845)
- Ceramides inhibits the reaction [teriflunomide results in increased activity of [NFKB1 protein binds to RELA protein]] (PMID 9973483)
- [Daunorubicin results in increased abundance of Ceramides] which results in increased secretion of PLAT protein (PMID 11107162)
- [N-acetylsphingosine results in increased abundance of Ceramides] which results in increased secretion of PLAT protein (PMID 11107162)
- PPP1R1B protein alternative form results in decreased susceptibility to Ceramides (PMID 16061638)
- PPP1R1B protein results in decreased susceptibility to Ceramides (PMID 16061638)
- 2-(2-amino-3-methoxyphenyl)-4H-1-benzopyran-4-one inhibits the reaction [Ceramides results in increased expression of PTGS2 protein] (PMID 23495037)
- [N-(2-cyclohexyloxy-4-nitrophenyl)methanesulfonamide results in decreased activity of PTGS2 protein] inhibits the reaction [Ceramides results in increased phosphorylation of TP53 protein] (PMID 23495037)
- [N-(2-cyclohexyloxy-4-nitrophenyl)methanesulfonamide results in decreased activity of PTGS2 protein] which results in decreased susceptibility to Ceramides (PMID 23495037)
- Resveratrol promotes the reaction [Ceramides results in increased expression of PTGS2 protein] (PMID 23495037)
- SB 203580 inhibits the reaction [Ceramides results in increased expression of PTGS2 protein] (PMID 23495037)
- [Daunorubicin results in increased abundance of Ceramides] which results in decreased secretion of SERPINE1 protein (PMID 11107162)
- [N-acetylsphingosine results in increased abundance of Ceramides] which results in decreased secretion of SERPINE1 protein (PMID 11107162)
- [TNF protein affects the abundance of Ceramides] which results in increased secretion of SERPINE1 protein (PMID 11107162)
- [Vorinostat co-treated with Sorafenib] promotes the reaction [SMPD1 protein results in increased abundance of Ceramides] (PMID 18787411)
- SMPD2 protein results in increased abundance of Ceramides (PMID 20518072)
- [Resveratrol affects the localization of and results in decreased activity of SPHK1 protein] which results in increased abundance of Ceramides (PMID 26045781)
- Ceramides results in increased expression of and affects the localization of SRSF1 protein (PMID 25195822)
- TNF protein affects the abundance of Ceramides (PMID 11107162)
- [fumonisin B1 results in decreased chemical synthesis of Ceramides] which affects the splicing of and results in decreased expression of TP53 mRNA (PMID 25195822)
- [fumonisin B1 results in decreased chemical synthesis of Ceramides] which results in decreased phosphorylation of TP53 protein modified form (PMID 25195822)
- Resveratrol promotes the reaction [Ceramides results in increased phosphorylation of TP53 protein] (PMID 23495037)
- TP53 protein results in increased abundance of Ceramides (PMID 12967322)
- [UGCG protein results in decreased abundance of Ceramides] which affects the splicing of and results in decreased expression of TP53 mRNA (PMID 25195822)
- [UGCG protein results in decreased abundance of Ceramides] which results in decreased phosphorylation of TP53 protein (PMID 25195822)
- UGCG protein results in decreased abundance of Ceramides (PMID 25195822)
- [UGCG protein results in decreased abundance of Ceramides] which results in decreased susceptibility to Doxorubicin (PMID 25195822)

Effects on cell and tissue processes:
- Calcitriol inhibits the reaction [Ceramides results in increased apoptotic process], in HL-60 Cells (PMID 9581819)
- Ceramides analog results in increased apoptotic process, in U937 Cells (PMID 7634330)
- Ceramides results in increased apoptotic process, in HeLa Cells (PMID 20518072)
- Ceramides results in increased apoptotic process, in HL-60 Cells (PMID 9581819)
- chelerythrine inhibits the reaction [Calcitriol inhibits the reaction [Ceramides results in increased apoptotic process]], in HL-60 Cells (PMID 9581819)
- N,N-dimethylsphingosine inhibits the reaction [Calcitriol inhibits the reaction [Ceramides results in increased apoptotic process]], in HL-60 Cells (PMID 9581819)
- N,N-dimethylsphingosine inhibits the reaction [Tetradecanoylphorbol Acetate inhibits the reaction [Ceramides results in increased apoptotic process]], in HL-60 Cells (PMID 9581819)
- sphingosine 1-phosphate inhibits the reaction [Ceramides results in increased apoptotic process], in HL-60 Cells (PMID 9581819)
- sphingosine 1-phosphate inhibits the reaction [N,N-dimethylsphingosine inhibits the reaction [Calcitriol inhibits the reaction [Ceramides results in increased apoptotic process]]], in HL-60 Cells (PMID 9581819)
- Tetradecanoylphorbol Acetate inhibits the reaction [Ceramides results in increased apoptotic process], in HL-60 Cells (PMID 9581819)
- [Ceramides results in decreased phosphorylation of RB1 protein] which affects cell cycle, in Fibroblasts, Cell Line (PMID 9716505)
- [Calcitriol results in increased cell differentiation] which affects the abundance of Ceramides, in HL-60 Cells (PMID 2808413)
- [2-ethyl-5-carboxypentyl phthalate affects ceramide metabolic process] which affects the abundance of Ceramides, in Plasma (PMID 35075242)
- [ABTL0812 affects ceramide metabolic process] which results in increased abundance of Ceramides, in Pancreas, Cell Line, Tumor (PMID 32397857)
- [bisphenol A affects ceramide metabolic process] which results in increased export of Ceramides, in Mesenchymal Stem Cells, Cells, Cultured, Adipocytes, Extracellular Fluid (PMID 38048832)
- [monobutyl phthalate affects ceramide metabolic process] which affects the abundance of Ceramides, in Plasma (PMID 35075242)
- [mono-isobutyl phthalate affects ceramide metabolic process] which affects the abundance of Ceramides, in Plasma (PMID 35075242)
- [ortho-topolin riboside affects ceramide metabolic process] which affects the abundance of Ceramides, in Lung, Cell Line, Tumor (PMID 35066937)
- [ortho-topolin riboside affects ceramide metabolic process] which results in decreased abundance of Ceramides, in Lung, Cell Line (PMID 35066937)
- [perfluorooctane sulfonic acid results in increased ceramide metabolic process] which results in increased abundance of Ceramides, in Liver (PMID 34627976)
- [perfluorooctanoic acid results in increased ceramide metabolic process] which results in increased abundance of Ceramides, in Liver (PMID 34627976)
- [triphenyl phosphate affects ceramide metabolic process] which results in increased export of Ceramides, in Mesenchymal Stem Cells, Cells, Cultured, Adipocytes, Extracellular Fluid (PMID 38048832)
- [perfluorooctane sulfonic acid results in decreased lipid homeostasis] which results in decreased abundance of Ceramides, in Hepatocytes, Cell Line, Tumor (PMID 32353385)
- Ceramides affects negative regulation of mitochondrial membrane potential, in Ovary, Cell Line, Tumor (PMID 23495037)
- Ceramides results in increased positive regulation of apoptotic DNA fragmentation, in HL-60 Cells (PMID 9727944)
- 2-(2-amino-3-methoxyphenyl)-4H-1-benzopyran-4-one inhibits the reaction [Ceramides affects positive regulation of apoptotic process], in Ovary, Cell Line, Tumor (PMID 23495037)
- calyculin A inhibits the reaction [Ceramides promotes the reaction [Doxorubicin results in increased positive regulation of apoptotic process]], in Ovary, Cell Line, Tumor (PMID 25195822)
- Ceramides affects positive regulation of apoptotic process, in Ovary, Cell Line, Tumor (PMID 23495037)
- Ceramides promotes the reaction [Doxorubicin results in increased positive regulation of apoptotic process], in Ovary, Cell Line, Tumor (PMID 25195822)
- Cytochalasin D inhibits the reaction [Ceramides affects positive regulation of apoptotic process], in Ovary, Cell Line, Tumor (PMID 23495037)
- [fumonisin B1 results in decreased chemical synthesis of Ceramides] which results in decreased positive regulation of apoptotic process, in Ovary, Cell Line, Tumor (PMID 25195822)
- [N-(2-cyclohexyloxy-4-nitrophenyl)methanesulfonamide results in decreased activity of PTGS2 protein] inhibits the reaction [Ceramides affects positive regulation of apoptotic process], in Ovary, Cell Line, Tumor (PMID 23495037)
- Resveratrol promotes the reaction [Ceramides affects positive regulation of apoptotic process], in Ovary, Cell Line, Tumor (PMID 23495037)
- SB 203580 inhibits the reaction [Ceramides affects positive regulation of apoptotic process], in Ovary, Cell Line, Tumor (PMID 23495037)
- SRSF1 protein promotes the reaction [Ceramides promotes the reaction [Doxorubicin results in increased positive regulation of apoptotic process]], in Ovary, Cell Line, Tumor (PMID 25195822)
- [UGCG protein results in decreased abundance of Ceramides] inhibits the reaction [Doxorubicin results in increased positive regulation of apoptotic process], in Ovary, Cell Line, Tumor (PMID 25195822)
- Ceramides results in increased positive regulation of DNA damage response, signal transduction by p53 class mediator, in Ovary, Cell Line, Tumor (PMID 25195822)
- Ceramides promotes the reaction [bisphenol A results in increased positive regulation of epithelial to mesenchymal transition], in HCT116 Cells (PMID 39809339)
- 2-(2-amino-3-methoxyphenyl)-4H-1-benzopyran-4-one inhibits the reaction [Ceramides affects positive regulation of ERK1 and ERK2 cascade], in Ovary, Cell Line, Tumor (PMID 23495037)
- Ceramides affects positive regulation of ERK1 and ERK2 cascade, in Ovary, Cell Line, Tumor (PMID 23495037)
- SB 203580 inhibits the reaction [Ceramides affects positive regulation of ERK1 and ERK2 cascade], in Ovary, Cell Line, Tumor (PMID 23495037)
- Ceramides results in increased positive regulation of intrinsic apoptotic signaling pathway by p53 class mediator, in Ovary, Cell Line, Tumor (PMID 25195822)
- Ceramides results in increased positive regulation of NF-kappaB transcription factor activity, in MCF-7 Cells (PMID 9582369)
- Ceramides results in increased positive regulation of NF-kappaB transcription factor activity, in U937 Cells (PMID 9582369)
- SOD2 protein inhibits the reaction [Ceramides results in increased positive regulation of NF-kappaB transcription factor activity], in MCF-7 Cells (PMID 9582369)
- 2-(2-amino-3-methoxyphenyl)-4H-1-benzopyran-4-one inhibits the reaction [Ceramides affects positive regulation of p38MAPK cascade], in Ovary, Cell Line, Tumor (PMID 23495037)
- Ceramides affects positive regulation of p38MAPK cascade, in Ovary, Cell Line, Tumor (PMID 23495037)
- PTGS2 protein affects the reaction [Ceramides affects positive regulation of p38MAPK cascade], in Ovary, Cell Line, Tumor (PMID 23495037)
- SB 203580 inhibits the reaction [Ceramides affects positive regulation of p38MAPK cascade], in Ovary, Cell Line, Tumor (PMID 23495037)
- [UGCG protein results in decreased abundance of Ceramides] which results in decreased positive regulation of phosphoprotein phosphatase activity, in Ovary, Cell Line, Tumor (PMID 25195822)
- Ceramides affects regulation of glycolytic process, in HL-60 Cells (PMID 9727944)
- [Ceramides affects regulation of glycolytic process] which results in decreased abundance of alpha-glycerophosphoric acid, in HL-60 Cells (PMID 9727944)
- [Ceramides affects regulation of glycolytic process] which results in increased abundance of fructose-1,6-diphosphate, in HL-60 Cells (PMID 9727944)
- [Benzalkonium Compounds results in decreased regulation of lipid localization] which results in increased secretion of Ceramides, in Epithelium, Corneal, Cells, Cultured (PMID 29155129)
- [Octoxynol results in decreased regulation of lipid localization] which results in increased secretion of Ceramides, in Epithelium, Corneal, Cells, Cultured (PMID 29155129)
- [Sodium Dodecyl Sulfate results in decreased regulation of lipid localization] which results in increased secretion of Ceramides, in Epithelium, Corneal, Cells, Cultured (PMID 29155129)
- Ceramides affects regulation of phospholipid metabolic process, in HL-60 Cells (PMID 9727944)
- [Ceramides affects regulation of phospholipid metabolic process] which results in decreased abundance of Phosphatidylcholines, in HL-60 Cells (PMID 9727944)
- [Ceramides affects regulation of phospholipid metabolic process] which results in increased abundance of Cytidine Diphosphate, in HL-60 Cells (PMID 9727944)
- Ceramides affects regulation of purine nucleotide metabolic process, in HL-60 Cells (PMID 9727944)
- [Ceramides affects regulation of purine nucleotide metabolic process] which results in decreased abundance of Adenosine Triphosphate, in HL-60 Cells (PMID 9727944)
- [Ceramides affects regulation of purine nucleotide metabolic process] which results in decreased abundance of NAD, in HL-60 Cells (PMID 9727944)
- Ceramides affects regulation of RNA splicing, in Ovary, Cell Line, Tumor (PMID 25195822)
- [Ceramides results in increased expression of and affects the localization of SRSF1 protein] which affects regulation of RNA splicing, in Ovary, Cell Line, Tumor (PMID 25195822)
- [Dronabinol affects sphingolipid metabolic process] which results in increased abundance of Ceramides, in Astrocytes, Cell Line, Tumor, Microsomes (PMID 27635674)
